A biochemical reaction

Equation:
1,3-alpha-D-Glucan(n) + (n-2) Orthophosphate <=> Nigerose + (n-2) beta-D-Glucose 1-phosphate

Compounds:
  Orthophosphate (C00009, H3PO4)
  beta-D-Glucose 1-phosphate (C00663, C6H13O9P)
  Nigerose (C01518, C12H22O11)
  1,3-alpha-D-Glucan (C02616, (C6H10O5)n)

The reaction described above: 1,3-alpha-D-glucan:phosphate beta-D-glucosyltransferase
KEGG reaction R11140

Enzymes:
  1,3-alpha-oligoglucan phosphorylase (EC 2.4.1.334)
